IMP biosynthesis via de novo pathway in Baumannia cicadellinicola subsp. Homalodisca coagulata

Class: Purine metabolism

Sub-pathway: 5-amino-1-(5-phospho-D-ribosyl)imidazole-4-carboxamide from 5-amino-1-(5-phospho-D-ribosyl)imidazole-4-carboxylate
Step 1 of 2: Phosphoribosylaminoimidazole-succinocarboxamide synthase, gene purC (BCI_0071), UniProt Q1LU15, EC 6.3.2.6
  5-amino-1-(5-phospho-D-ribosyl)imidazole-4-carboxylate + L-aspartate + ATP = (2S)-2-[5-amino-1-(5-phospho-beta-D-ribosyl)imidazole-4-carboxamido]succinate + ADP + phosphate + 2 H(+) [RHEA:22628]
  Evidence for the pathway: by sequence model

Sub-pathway: 5-formamido-1-(5-phospho-D-ribosyl)imidazole-4-carboxamide from 5-amino-1-(5-phospho-D-ribosyl)imidazole-4-carboxamide (10-formyl THF route)
Step 1 of 1: Bifunctional purine biosynthesis protein PurH, gene purH (BCI_0035), UniProt Q1LU51, EC 2.1.2.3, 3.5.4.10
  (6R)-10-formyltetrahydrofolate + 5-amino-1-(5-phospho-beta-D-ribosyl)imidazole-4-carboxamide = 5-formamido-1-(5-phospho-D-ribosyl)imidazole-4-carboxamide + (6S)-5,6,7,8-tetrahydrofolate [RHEA:22192]
  IMP + H2O = 5-formamido-1-(5-phospho-D-ribosyl)imidazole-4-carboxamide [RHEA:18445]
  Evidence for the pathway: by sequence model

Sub-pathway: IMP from 5-formamido-1-(5-phospho-D-ribosyl)imidazole-4-carboxamide
Step 1 of 1: Bifunctional purine biosynthesis protein PurH, gene purH (BCI_0035), UniProt Q1LU51, EC 2.1.2.3, 3.5.4.10
  (6R)-10-formyltetrahydrofolate + 5-amino-1-(5-phospho-beta-D-ribosyl)imidazole-4-carboxamide = 5-formamido-1-(5-phospho-D-ribosyl)imidazole-4-carboxamide + (6S)-5,6,7,8-tetrahydrofolate [RHEA:22192]
  IMP + H2O = 5-formamido-1-(5-phospho-D-ribosyl)imidazole-4-carboxamide [RHEA:18445]
  Evidence for the pathway: by sequence model
